Pathway figure: Aortic Dissection: A Review of the Pathophysiology, Management and Prospective Advances
Paper: Aortic Dissection: A Review of the Pathophysiology, Management and Prospective Advances. Ahmed Sayed, et al. Curr Cardiol Rev. 2021 Jul 20;17(4):e230421186875. PMC8762162, F1

Caption: Cross-section of the wall of the aorta, showing the role of various genes (associated with connective tissue disorders) in maintaining the integrity of the extracellular matrix. The wall of the aorta consists of three layers (intima, media, adventitia), genetic mutations associated with connective tissue disorders target the distorted remodeling of the aortic media, weakening the wall, thus leaving the patient susceptible to developing an aneurysm and/or dissection. The aortic media is composed of concentric layers of smooth muscle cells, within a dense Extracellular Matrix (ECM). The ECM consists of organized layers of elastin, fibrillin, and collagen, any derangement in the structure of these fibres leads to disorganization of the ECM and consequent weakening of the aorta. COL3A1 (1) encodes the alpha-1 procollagen chains, which are responsible for the formation of type III collagen, it is the gene defect found in Ehlers-Danlos type IV. The mutation responsible for this disease leads to an increase in the friability of the collagen molecules []. Fibrillin (2) is a structural protein which plays a major role in the sequestration and consequent regulation of the TGF-β (3) signaling pathway, the mutated form of fibrillin is found in Marfan Syndrome due to a mutation in the FBN1 gene []. The TGF-β signaling pathway plays a major role in connective tissue growth and maintenance of the ECM. TGF-β is released into the ECM as an inactive dimer bound to latent TGF-β binding protein (LTBP). In the ECM, the TGF-β/LTBP complex is sequestered by fibrillin; further interactions with other ECM components, e.g., integrins lead to the activation of the TGF-β. Once activated TGF-β binds to the heteromeric TGF-receptor complex (4), which then leads to the phosphorylation of SMAD proteins, a group of intracellular signal transducers []. The phosphorylated SMAD (5) are transported to the nucleus where they act as a transcription factor involved in the expression of proteins such as collagen, Connective Tissue Growth Factor (CTGF) [], and matrix metalloproteinase (MMP) [, ]. (A higher resolution / colour version of this figure is available in the electronic copy of the article).
